CDP-diacylglycerol degradation in Klebsiella variicola (strain 342) (Klebsiella pneumoniae)

Class: Phospholipid metabolism

Sub-pathway: phosphatidate from CDP-diacylglycerol
Step 1 of 1: CDP-diacylglycerol pyrophosphatase, gene cdh (KPK_0089), UniProt B5XTD8, EC 3.6.1.26
  a CDP-1,2-diacyl-sn-glycerol + H2O = a 1,2-diacyl-sn-glycero-3-phosphate + CMP + 2 H(+) [RHEA:15221]
  Location: Cell inner membrane; Single-pass membrane protein
  Evidence for the pathway: by sequence model
